hydrogen production VI

Organisms with evidence: Methanosarcina thermophila, Rhodospirillum rubrum, Neomoorella thermoacetica, Methanosarcina barkeri, Pyrococcus furiosus, Caldanaerobacter subterraneus subsp. tengcongensis
Source: MetaCyc

Identifier: PWY-6780
Pathway class: Hydrogen Production
Expected taxonomic range: Bacteria

Reaction steps:
1. carbon monoxide + H2O + 2 oxidized ferredoxin [iron-sulfur] cluster <=> CO2 + 2 reduced ferredoxin [iron-sulfur] cluster + 2 H+ (EC 1.2.7.4; 1.2.7.4-RXN)
   enzyme: carbon-monoxide dehydrogenase [Methanosarcina thermophila], encoded by cdhA1 (Q08368) + cdhB1 (P72020); cofactors: a [4Fe-4S] iron-sulfur cluster, Ni2+, Zn2+; inhibited by hydrogen cyanide
   enzyme: carbon-monoxide dehydrogenase [Rhodospirillum rubrum], encoded by cooS (P31896) + cooF (P31894); cofactors: C-cluster, a [4Fe-4S] iron-sulfur cluster; inhibited by oxygen
   enzyme: carbon monoxide dehydrogenase (ferredoxin) [Moorella thermoacetica], encoded by acsA (P27989); cofactors: a [4Fe-4S] iron-sulfur cluster, C-cluster
2. 2 reduced ferredoxin [iron-sulfur] cluster + 2 H+ <=> H2 + 2 oxidized ferredoxin [iron-sulfur] cluster (EC 1.12.7.2; HYDROG-RXN)
   enzyme: Fe hydrogenase, gene not recorded; activated by Fe-hydrogenase assembly protein
   enzyme: hydrogenase [Rhodospirillum rubrum], encoded by cooH (P31895) + cooU (P72319) + cooX (P72318) + cooL (P72317) + cooK (P77937) + cooM (P72316)
   enzyme: Ech hydrogenase [Methanosarcina barkeri], encoded by echA (O59652) + echB (O59653) + echC (O59654) + echD (O59655) + echE (O59656) + echF (O59657); cofactors: a [4Fe-4S] iron-sulfur cluster, Ni2+
   enzyme: hydrogenase [Pyrococcus furiosus], encoded by mbhN (Q8U0Z4) + mbhM (Rru_A1562) + mbhL (mll1367) + mbhK (RF_0565) + mbhJ (Q9V0S7), mbhA, mbhB, mbhC, mbhD, mbhE, mbhF, mbhG, mbhH, mbhI
   enzyme: hydrogenase, encoded by HYDA1
   enzyme: hydrogenase [Caldanaerobacter subterraneus], encoded by echA, echB, echC, echD, echE, echF

Genes (32): cdhA1, cdhB1, cooS, cooF, acsA, cooH, cooU, cooX, cooL, cooK, cooM, echA, echB, echC, echD, echE, echF, mbhN, mbhM, mbhL, mbhK, mbhJ, mbhA, mbhB, mbhC, mbhD, mbhE, mbhF, mbhG, mbhH, mbhI, HYDA1
